Gluconeogenesis in Bradyrhizobium diazoefficiens (strain JCM 10833 / BCRC 13528 / IAM 13628 / NBRC 14792 / USDA 110)

Class: Carbohydrate biosynthesis

Member: Fructose-1,6-bisphosphatase class 1, gene fbp (blr2581), UniProt Q8GKS1, EC 3.1.3.11
  beta-D-fructose 1,6-bisphosphate + H2O = beta-D-fructose 6-phosphate + phosphate [RHEA:11064]
  Cofactors: Mg(2+)
  Location: Cytoplasm
  Evidence for the pathway: by sequence model
Member: Phosphoenolpyruvate carboxykinase (ATP), gene pckA (bll8141), UniProt Q89BK7, EC 4.1.1.49
  oxaloacetate + ATP = phosphoenolpyruvate + ADP + CO2 [RHEA:18617]
  Cofactors: Mn(2+)
  Location: Cytoplasm
  Evidence for the pathway: by sequence model
Member: Triosephosphate isomerase, gene tpiA (bll4807), UniProt Q89KU3, EC 5.3.1.1
  D-glyceraldehyde 3-phosphate = dihydroxyacetone phosphate [RHEA:18585]
  Location: Cytoplasm
  Evidence for the pathway: by sequence model
